Relations of Homo sapiens EIF2AK4 in PhosphoSitePlus, through Pathway Commons

EIF2AK4 controls phosphorylation of EIF2S1 [PMID 3352609, 7622470, 7641700, 9930704, 10026192, 11432733 and 91 more]; MARS1 [PMID 22106287, 25814448].